CSTF2 (Homo sapiens): relations recorded in Comparative Toxicogenomics Database
This database curates links between chemicals and genes. Its gene-to-gene pairs are inferred by rule, often only because both genes are linked to the same chemical, so the cited papers may not show a direct effect.

CSTF2 has its state changed by OGA.
CSTF2 is affected by Arsenic [PMID 21291286]; Arsenic Trioxide [PMID 15894607]; FR900359 [PMID 37730182]; Resveratrol [PMID 23557933]; all-trans-retinoic acid [PMID 15894607]; benzatropine [PMID 34122009]; benzo[a]pyrene [PMID 27901495]; bisphenol A [PMID 29275510, 30816183]; caffeine [PMID 35688186]; carbamazepine [PMID 24752500]; clozapine [PMID 34122009]; coumarin [PMID 35688186]; coumestrol [PMID 19167446]; cyclosporin A [PMID 20106945, 25562108]; diclofenac [PMID 24752500]; doxorubicin [PMID 29803840]; enzyme inhibitor [PMID 23301498]; hydrogen peroxide [PMID 20044591]; ivermectin [PMID 32959892]; paracetamol [PMID 22230336]; quercetin [PMID 19207037, 21632981]; ribonucleotide; sodium arsenite [PMID 34032870]; testosterone [PMID 33359661]; thapsigargin [PMID 22378314].
CSTF2 is affected by valproic acid [PMID 23179753, 25979313, 29154799].